Ortholog: mitochondrial import receptor subunit TOM34
KEGG ortholog K17766
Symbol: TOM34

Functional classification
KEGG Orthology (KO) > Brite Hierarchies > Protein families: genetic information processing > Mitochondrial biogenesis
Mitochondrial biogenesis > Mitochondrial protein import machinery > Endoplasmic reticulum membrane and cytosol > Other ER-memrane and cytosol factors

Genes in model organisms
Homo sapiens (human): TOMM34
Mus musculus (house mouse): Tomm34
Rattus norvegicus (rat): Tomm34
Danio rerio (zebrafish): tomm34

Cross-references
COG: COG0457

References
Faou P and Hoogenraad NJ. Tom34: a cytosolic cochaperone of the Hsp90/Hsp70 protein complex involved in mitochondrial protein import. Biochim Biophys Acta 1823:348-57 (2012) doi:10.1016/j.bbamcr.2011.12.001
Chewawiwat N et al. Characterization of the novel mitochondrial protein import component, Tom34, in mammalian cells. J Biochem 125:721-7 (1999) doi:10.1093/oxfordjournals.jbchem.a022342
